DNA-With-GO (cpd36904) in ModelSEED biochemistry

formula C20H25N5O21P4R4, charge -4; SMILES *OP(=O)([O-])OC[C@H]1O[C@@H](*)C[C@@H]1OP(=O)([O-])OC[C@H]1O[C@@H](n2c(=O)[nH]c3c(=O)[nH]c(N)nc32)C[C@@H]1OP(=O)([O-])OC[C@H]1O[C@@H](*)C[C@@H]1OP(=O)([O-])O*

Synonyms: a 7,8-dihydro-8-oxoguanine in DNA

MetaCyc DNA-With-GO

Consumed in:
- H2O + DNA-With-GO <=> 8-Oxoguanine + DNA-containing-a-Apyrimidinic-Sites (rxn45927)
- H2O + DNA-With-GO <=> 2 H+ + 8-Oxoguanine + 5-Phospho-terminated-DNAs + 4-keto-2-pentenal + 3-Prime-Phosphate-Terminated-DNAs (rxn59861)